L-rhamnose metabolism in Enterococcus faecalis (strain ATCC 700802 / V583)

Class: Carbohydrate metabolism

Member: L-rhamnose mutarotase, gene rhaM (EF_0436), UniProt Q838L0, EC 5.1.3.32
  alpha-L-rhamnose = beta-L-rhamnose [RHEA:25584]
  Location: Cytoplasm
  Evidence for the pathway: by sequence model
